Text mining of the figure suggests these Homo sapiens genes: EGFR, MTOR, STAT3

Caption: Epidermal growth factor receptor pathway.
Paper: EGFR Mutation Positive Stage IV Non-Small-Cell Lung Cancer: Treatment Beyond Progression. Katrijn Van Assche, et al. Front Oncol. 2014;4:350. PMC4259002, F4
Pathway figure: Epidermal growth factor receptor pathway
